A lipid-related gene of Drosophila melanogaster (LIPID MAPS Proteome Database).

Similarity: Contains 2 C2 domains. {ECO:0000256 RuleBase:RU003412}.
Similarity: Contains C2 domains. {ECO:0000256 SAAS:SAAS00146014}.
GO function: calcium-dependent phospholipid binding (NAS); transporter activity (IEA)
GO process: neurotransmitter secretion (NAS); synaptic vesicle exocytosis (ISS); vesicle-mediated transport (NAS)
GO component: membrane (IEA); sarcoplasm (IDA); synaptic vesicle (ISS); vesicle (IDA)
Domains: C2 domain; Synaptotagmin; Synaptotagmin7

Name of this entry: Syt7, Synaptotagmin 7 (Drosophila melanogaster).